Cell adhesion-induced activation of signaling pathways
Signaling Pathway Mediating Myeloma Cell Growth and Survival. Teru Hideshima, et al. Cancers (Basel). 2021 Jan;13(2):216. PMC7827005, F2

Automatic matches of the figure's words to Homo sapiens gene names (unchecked): IL6, VCAM1, ICAM1, EZH2, IGF1, BCL2
Automatic matches of the figure's words to Mus musculus gene names (unchecked): Il6, Ezh2, Bcl2
